L-rhamnose mutarotase (gene RHAM, UniProt A6KWR4, HMDBP12440); also called Rhamnose 1-epimerase, Type-3 mutarotase

Organism: Phocaeicola vulgatus ATCC 8482
EC: 5.1.3.32
Specific function: Involved in the anomeric conversion of L-rhamnose.
Domains: rhaM (PF05336)

Pathways:
L-rhamnose metabolism

Gene Ontology:
Biological process: rhamnose metabolic process
Cellular component: cytoplasm
Molecular function: L-rhamnose mutarotase activity

References:
PMID 17579514